Pathway: thiamine diphosphate biosynthesis
Organism: Methanosarcina barkeri (strain Fusaro / DSM 804)

Class: Cofactor biosynthesis

Member: Thiamine thiazole synthase, gene thi4 (Mbar_A2100), UniProt Q46AR1, EC 2.4.2.59
  hydrogen sulfide + glycine + NAD(+) = ADP-5-ethyl-4-methylthiazole-2-carboxylate + nicotinamide + 3 H2O + H(+) [RHEA:55704]
  Cofactors: Fe(2+)
  Evidence for the pathway: by sequence model
Member: Phosphomethylpyrimidine synthase 1, gene thiC1 (Mbar_A0597), UniProt Q46EW5, EC 4.1.99.17
  5-amino-1-(5-phospho-beta-D-ribosyl)imidazole + S-adenosyl-L-methionine = 4-amino-2-methyl-5-(phosphooxymethyl)pyrimidine + CO + 5'-deoxyadenosine + formate + L-methionine + 3 H(+) [RHEA:24840]
  Cofactors: [4Fe-4S] cluster
  Function: Catalyzes the synthesis of the hydroxymethylpyrimidine phosphate (HMP-P) moiety of thiamine from aminoimidazole ribotide (AIR) in a radical S-adenosyl-L-methionine (SAM)-dependent reaction.
  Evidence for the pathway: by sequence model
Member: Phosphomethylpyrimidine synthase 2, gene thiC2 (Mbar_A2129), UniProt Q46AN2, EC 4.1.99.17
  5-amino-1-(5-phospho-beta-D-ribosyl)imidazole + S-adenosyl-L-methionine = 4-amino-2-methyl-5-(phosphooxymethyl)pyrimidine + CO + 5'-deoxyadenosine + formate + L-methionine + 3 H(+) [RHEA:24840]
  Cofactors: [4Fe-4S] cluster
  Function: Catalyzes the synthesis of the hydroxymethylpyrimidine phosphate (HMP-P) moiety of thiamine from aminoimidazole ribotide (AIR) in a radical S-adenosyl-L-methionine (SAM)-dependent reaction.
  Evidence for the pathway: by sequence model

Sub-pathway: 4-methyl-5-(2-phosphoethyl)-thiazole from 5-(2-hydroxyethyl)-4-methylthiazole
Step 1 of 1: Hydroxyethylthiazole kinase, gene thiM (Mbar_A3319), UniProt Q466J4, EC 2.7.1.50
  5-(2-hydroxyethyl)-4-methylthiazole + ATP = 4-methyl-5-(2-phosphooxyethyl)-thiazole + ADP + H(+) [RHEA:24212]
  Cofactors: Mg(2+)
  Function: Catalyzes the phosphorylation of the hydroxyl group of 4-methyl-5-beta-hydroxyethylthiazole (THZ).
  Evidence for the pathway: by sequence model

Sub-pathway: thiamine phosphate from 4-amino-2-methyl-5-diphosphomethylpyrimidine and 4-methyl-5-(2-phosphoethyl)-thiazole
Step 1 of 1: Thiamine-phosphate synthase, gene thiE (Mbar_A3318), UniProt Q466J5, EC 2.5.1.3
  2-[(2R,5Z)-2-carboxy-4-methylthiazol-5(2H)-ylidene]ethyl phosphate + 4-amino-2-methyl-5-(diphosphooxymethyl)pyrimidine + 2 H(+) = thiamine phosphate + CO2 + diphosphate [RHEA:47844]
  2-(2-carboxy-4-methylthiazol-5-yl)ethyl phosphate + 4-amino-2-methyl-5-(diphosphooxymethyl)pyrimidine + 2 H(+) = thiamine phosphate + CO2 + diphosphate [RHEA:47848]
  4-methyl-5-(2-phosphooxyethyl)-thiazole + 4-amino-2-methyl-5-(diphosphooxymethyl)pyrimidine + H(+) = thiamine phosphate + diphosphate [RHEA:22328]
  Cofactors: Mg(2+)
  Evidence for the pathway: by sequence model
